Possible Homo sapiens genes, matched automatically to the figure's text: IFNG, CASP3, MYD88, TLR2, CASP8, NLRP3, CD3D, NOD1, IL1B, TNF

Caption: The association network between pathways and DEGs. Cycle nodes in the middle represents the detected DEGs, size of which corresponds to the number of links. Square nodes besides the genes are enriched pathways, the color of which denotes the p-value of the enriched pathway, the larger the square node, the more genes are annotated in this pathway
Paper: A two-way rectification method for identifying differentially expressed genes by maximizing the co-function relationship. Bolin Chen, et al. BMC Genomics. 2021;22(Suppl 1):471. PMC8229713, F7
Pathway figure: Two-way rectification method for identifying differentially expressed genes by maximizing the co-function relationship
